Caption: Conceptual framework of artificial intelligence–driven hypertension management. Artificial intelligence integrates multimodal data sources, including electronic health records, wearable devices, and imaging, to enable risk detection and stratification in patients with or at risk for hypertension. When embedded within structured quality improvement frameworks in primary care settings, AI supports therapeutic intensification, care escalation, and referral pathways. Continuous performance monitoring and outcome evaluation facilitate prevention of hypertension-related end-organ damage (including heart failure, aortic disease, chronic kidney disease, and stroke) within a learning health system model characterized by iterative feedback and system-level improvement. The stages depicted in this framework are supported by empirical evidence at varying levels of maturity. Detection and screening algorithms have demonstrated AUCs exceeding 0.80 in large EHR-based cohorts [7,8], while risk stratification models integrating multimodal data have shown improved discrimination over conventional scores across multi-ethnic populations [13,32]. Clinical decision support interventions embedded within primary care workflows have produced modest but measurable improvements in blood pressure control in randomized trials [23,36]. By contrast, the outcome monitoring and recalibration stages remain primarily aspirational, with prospective evidence linking AI-driven interventions to reductions in end-organ damage still limited. Created in BioRender. Magouliotis, D. (2026) https://BioRender.com/3dzc85i (accessed on 23 March 2026). Abbreviations: EHR = electronic health record; CDS = clinical decision support; HF = heart failure; CKD = chronic kidney disease; AI = artificial intelligence
Paper: Artificial Intelligence–Driven Hypertension Management: Implications for Quality Improvement and Prevention of End-Organ Damage. Laura Ramlawi, et al. Life (Basel). 2026 Apr;16(4). PMC13117488, F2
Pathway figure: Conceptual framework of artificial intelligence–driven hypertension management
